Relations of Homo sapiens C1GALT1C1L in Comparative Toxicogenomics Database, through Pathway Commons

C1GALT1C1L is affected by S-(1,2-dichlorovinyl)-L-cysteine [PMID 35811015]; cisplatin [PMID 27392435]; dicrotophos [PMID 28302478]; leflunomide [PMID 28988120]; lipopolysaccharide [PMID 35811015]; urethane [PMID 28818685].